Category: Ciliary muscle
Organism: Homo sapiens
Source: UniProt tissue, tissue

Members (3):
- COL13A1, GPATCH3, WDR36